GAP43 (growth associated protein 43)
Signalling relations curated in SPIKE. Organism: Homo sapiens.

Upstream: CK2 regulates (effect not stated) GAP43 by phosphorylation [Apel 1991, PMID 1828073]
Interacts with: CALM1 (IP) [PMID 16189514]; CALM2 (IP) [PMID 16189514]